Pathway: sulfate assimilation
Organism: Mycobacterium bovis (strain ATCC BAA-935 / AF2122/97)

Class: Sulfur metabolism

Member: 3'-phosphoadenosine 5'-phosphate phosphatase, gene cysQ (BQ2027_MB2155C), UniProt P65164, EC 3.1.3.7, 3.1.3.11, 3.1.3.25
  adenosine 3',5'-bisphosphate + H2O = AMP + phosphate [RHEA:10040]
  beta-D-fructose 1,6-bisphosphate + H2O = beta-D-fructose 6-phosphate + phosphate [RHEA:11064]
  a myo-inositol phosphate + H2O = myo-inositol + phosphate [RHEA:24056]
  Cofactors: Mg(2+)
